Pathway figure: Proposed integrated model for tissue-type plasminogen activator (tPA)- and plasminogen (Plgn)-mediated modulation of blood–brain barrier (BBB) permeability during thrombolysis in ischemic stroke
Paper: Plasmin-dependent modulation of the blood–brain barrier: a major consideration during tPA-induced thrombolysis?. Be'eri Niego, et al. J Cereb Blood Flow Metab. 2014 Aug;34(8):1283-1296. PMC4126105, F1
Candidate Homo sapiens genes, from OCR of the figure and alias matching: PIGN, LDLR, PDGFRA, CCR2

Caption: Proposed integrated model for tissue-type plasminogen activator (tPA)- and plasminogen (Plgn)-mediated modulation of blood–brain barrier (BBB) permeability during thrombolysis in ischemic stroke. (A) In brain endothelial cells (BECs), tPA engages low-density lipoprotein receptor (LDLR)-related protein 1 (LRP-1) (upregulated by the ischemic insult) and activates surface-bound plasminogen, into plasmin (Pln). LRP-1 binding by tPA signals BECs to produce and secrete matrix metalloproteinase (MMP)-3 and -9., , Plasmin activates these MMPs,, , which in turn degrade tight junctions (TJs), increasing the paracellular permeability in a process boosted by the ischemic damage to TJs. A flux of vascular tPA, plasminogen, plasmin, and activated MMPs then flows through the broken TJs and also arrives from within the injured brain, localizing on the basolateral BEC membrane, where plasmin continues to form. Subsequently, plasmin and the MMPs degrade the basement membrane (BM),, , , causing loss of BEC adhesion, and substantial damage to the BBB. In addition, plasmin also cleaves monocyte chemoattractant protein-1 (MCP-1), an event that enhances the ability of MCP-1 to initiate Rho-kinase (ROCK) and ezrin–radixin–moesin (ERM) signaling via its receptor C-C chemokine receptor type 2 (CCR2). Activation of the ROCK and ERM pathways results in modulation of the actin cytoskeleton and BEC retraction,, , , , further enhancing TJs damage and exposure of the BM to plasmin and MMPs. Thus, the MCP-1 pathway initiates a positive feedback loop for additional loss of BEC adherence, ultimately leading to cell death and BBB impairment. (B) In astrocytes, specific tPA-mediated plasmin generation on the glial surface triggers a dual tPA-plasmin signaling events. These include tPA-induced cleavage and shedding of LRP-1, which initiates LRP-1-dependent signal, and also plasmin-mediated activation of the ROCK pathway, potentially via engagement of protease-activated receptor 1 (PAR-1)., LRP-1 signaling and ROCK activation in turn cause modulation of the actin cytoskeleton, morphology changes and end-feet retraction in astrocytes,, , , , , leading to disruption of the BBB. Tissue-type plasminogen activator also activates platelet-derived growth factor C (PDGF-CC), which signals to astrocytes via the PDGF receptor-α (PDGFRα) to impair the BBB. It is plausible that plasmin, known for its ability to process PDGF-CC,, may possess a similar capacity to initiate PDGF-CC-dependent BBB disruption, but this remains to be formally demonstrated.
